Relations of Homo sapiens OR8G2P in Comparative Toxicogenomics Database, through Pathway Commons
Pathway Commons computed the links between genes from records about chemicals. Many just mean that two genes share a chemical or a treatment in the cited papers.

OR8G2P is affected by CGP 52608 [PMID 28238834]; aflatoxin B1 [PMID 27153756]; benzo[a]pyrene [PMID 27901495].
OR8G2P is in a complex with RORA.